DNAJC9: innate immunity interactions
Curated in InnateDB. Organism: Homo sapiens.

SUZ12 physically associates with DNAJC9 (physical association). anti bait coimmunoprecipitation, epithelial cell, prostate gland, PMID 24457600